N-Acetyl-alpha-D-galactosaminyl-(1,3)-[alpha-L-fucosyl-(1,2)]-D-galactoside
KEGG compound C06483
Also called: Glycoprotein-N-Acetyl-alpha-D-galactosaminyl-(1,3)-[alpha-L-fucosyl-(1,2)]-D-galactose

## Properties
Formula: C20H34NO15R

## Reactions
UDP-N-acetyl-D-galactosamine + alpha-L-Fucosyl-1,2-beta-D-galactoside <=> UDP + N-Acetyl-alpha-D-galactosaminyl-(1,3)-[alpha-L-fucosyl-(1,2)]-D-galactoside (R04423, EC 2.4.1.40)

## Comment
Generic compound in reaction hierarchy

## Cross-references
PubChem: 8714
ChEBI: 140559
